References for The Wolfram Syndrome or Wolframin (Wolframin) Family (TC 8.A.57)

Batjargal, K., T. Tajima, E.F. Jimbo, and T. Yamagata. (2020). Effect of 4-phenylbutyrate and valproate on dominant mutations of WFS1 gene in Wolfram syndrome. J Endocrinol Invest 43: 1317-1325.
Gharanei, S., M. Zatyka, D. Astuti, J. Fenton, A. Sik, Z. Nagy, and T.G. Barrett. (2013). Vacuolar-type H+-ATPase V1A subunit is a molecular partner of Wolfram syndrome 1 (WFS1) protein, which regulates its expression and stability. Hum Mol Genet 22: 203-217.
Takei, D., H. Ishihara, S. Yamaguchi, T. Yamada, A. Tamura, H. Katagiri, Y. Maruyama, and Y. Oka. (2006). WFS1 protein modulates the free Ca2+ concentration in the endoplasmic reticulum. FEBS Lett. 580: 5635-5640.
Zatyka, M., G. Da Silva Xavier, E.A. Bellomo, W. Leadbeater, D. Astuti, J. Smith, F. Michelangeli, G.A. Rutter, and T.G. Barrett. (2015). Sarco(endo)plasmic reticulum ATPase is a molecular partner of Wolfram syndrome 1 protein, which negatively regulates its expression. Hum Mol Genet 24: 814-827.